microRNA: hsa-miR-6855-5p
Species: Homo sapiens
Database: miRTarBase
Content: experimentally tested microRNA to target interactions; genes are those of the organism named

Weak evidence from HITS-CLIP, PMID 19536157 (5):
NUP42 MGAT5 FTCD GDE1 NUP93

Weak evidence from HITS-CLIP, PMID 23313552 (1):
- APOL6 (apolipoprotein L6)

Weak evidence from HITS-CLIP, PMID 23824327 (19):
- ZNF878 (zinc finger protein 878)
- CLN8 (CLN8 transmembrane ER and ERGIC protein)
- PAK3 (p21 (RAC1) activated kinase 3)
- SLC38A5 (solute carrier family 38 member 5)
- ZNF701 (zinc finger protein 701)
- CYCS (cytochrome c, somatic)
- C6orf132 (chromosome 6 open reading frame 132)
- ATXN3 (ataxin 3)
- C8orf17 (chromosome 8 putative open reading frame 17)
- ANKRD33B (ankyrin repeat domain 33B)
- FGF19 (fibroblast growth factor 19)
- TMEM192 (transmembrane protein 192)
- RPH3AL (rabphilin 3A like (without C2 domains))
- SMCR8 (SMCR8-C9orf72 complex subunit)
- THBS2 (thrombospondin 2)
- C6orf89 (chromosome 6 open reading frame 89)
- KIAA0586 (KIAA0586)
- BMP7 (bone morphogenetic protein 7)
- TIAL1 (TIA1 cytotoxic granule associated RNA binding protein like 1)

Weak evidence from HITS-CLIP, PMID 24906430 (2):
GLI2, MAPK10

Weak evidence from HITS-CLIP, PMID 27418678 (6):
GPR155 TMEM245 POLL RAB27A FLVCR1 ERVMER34-1

Weak evidence from HITS-CLIP, PMID 28735896 (1):
- SNW1 (SNW domain containing 1)

Weak evidence from PAR-CLIP, PMID 20371350 (5):
- HOXC8 (homeobox C8)
- RPP14 (ribonuclease P/MRP subunit p14)
- SLC35E2A (solute carrier family 35 member E2A (pseudogene))
- UGT2B4 (UDP glucuronosyltransferase family 2 member B4)
- ZRANB3 (zinc finger RANBP2-type containing 3)

Weak evidence from PAR-CLIP, PMID 21572407 (7):
- CLPP (caseinolytic mitochondrial matrix peptidase proteolytic subunit)
- MYO1C (myosin IC)
- PCYT1A (phosphate cytidylyltransferase 1A, choline)
- PUM2 (pumilio RNA binding family member 2)
- RIMOC1 (RAB7A interacting MON1-CCZ1 complex subunit 1)
- SRPRA (SRP receptor subunit alpha)
- ZNF8 (zinc finger protein 8)

Weak evidence from PAR-CLIP, PMID 22012620 (9):
CMBL, COL9A2, MAP2K2, PHB2, RAB13, TMF1, TNRC6A, TRIM71, ZFP14

Weak evidence from PAR-CLIP, PMID 23446348 (59):
CHAF1B, TMEM154, RDH11, TRPV2, H3-4, RPL4, LMOD3, MANEAL, GSTK1, TRIM72, SLC25A45, RBM28, PTGR2, SOCS5, FBXL13, RSL1D1, DIS3L, CACNG1, FGB, RCAN3, H2AC21, COQ10B, GDPD1, NUDT3, SPRING1,
A1CF, ZNF491, IFT38, RTF1, OTUD6A, HACD4, DNASE2, SLC27A4, NOA1, ZKSCAN4, TCF23, NPFFR1, PAQR3, ATP8B1, BMP8B, NKAP, GMPS, MYPN, FXYD5, NR2F6, SYNPO2L, LYRM7, ZNF347, ISY1, DNAJC8,
CAVIN1, ZNF788P, KCNA7, C3orf62, SLC38A7, NDUFV3, DIPK2B, RESF1, DEGS1

Weak evidence from PAR-CLIP, PMID 23592263 (13):
TMED10, UBE4A, DNAJC10, NAA50, HDGF, ZNF24, CHAC1, PGPEP1, MAX, MDM4, CSTF2, UBE2S, PRRC2B

Weak evidence from PAR-CLIP, PMID 24398324 (1):
- HSPB8 (heat shock protein family B (small) member 8)

Weak evidence from PAR-CLIP, PMID 26701625 (11):
- ANP32B (acidic nuclear phosphoprotein 32 family member B)
- C8orf58 (chromosome 8 open reading frame 58)
- CCND1 (cyclin D1)
- CDKN1A (cyclin dependent kinase inhibitor 1A)
- CPSF7 (cleavage and polyadenylation specific factor 7)
- FOXJ2 (forkhead box J2)
- JADE2 (jade family PHD finger 2)
- MEF2D (myocyte enhancer factor 2D)
- MLX (MAX dimerization protein MLX)
- PDLIM5 (PDZ and LIM domain 5)
- TNRC18 (trinucleotide repeat containing 18)

Weak evidence from PAR-CLIP, PMID 27292025 (5):
ADD1 FIBCD1 METTL2B MICAL2 RAB5C
